Mestranol
organism not stated, Comparative Toxicogenomics Database, MeSH D008656

Effects on cell and tissue processes:
- Mestranol results in increased positive regulation of intracellular estrogen receptor signaling pathway (PMID 30192161)
